Type: protein
Organism: Homo sapiens

Curated causal relations that act on it:
1. GNAI1 (Guanine nucleotide-binding protein G(i) subunit alpha-1) up-regulates the activity of [this protein] by binding.
  Evidence (PMID 11007482; in vitro): Galphas and Galphai similarly modulate [this protein], another member of Src-family tyrosine kinases.
2. GNAS (Guanine nucleotide-binding protein G(s) subunit alpha isoforms short) up-regulates the activity of [this protein] by binding.
  Evidence (PMID 11007482; in vitro): Galphas and Galphai similarly modulate [this protein], another member of Src-family tyrosine kinases.
3. [this protein] ([this protein]) up-regulates [this protein] by phosphorylation at Tyr411 (RVIEDNEyTAREGAK).
  Evidence (PMID 10934191; Homo sapiens, HEK-293 cell): Tyr(416) is the autophosphorylation site in the activation loop. Autophosphorylation of tyr(416) is required for [this protein] activation.
4. [this protein] ([this protein]) up-regulates the activity of [this protein] by phosphorylation at Tyr411 (RVIEDNEyTAREGAK), Tyr51 (ASPHCPVyVPDPTST).
  Evidence (PMID 10934191; Homo sapiens, HEK-293 cell): [this protein] transiently expressed in human embryonic kidney 293T cells was found to be phosphorylated at Tyr-29 and Tyr-388, proving that [this protein] can also undergo autophosphorylation at both sites in vivo. autophosphorylation of Tyr-29 contributes significantly to the activation of [this protein].
5. [this protein] ([this protein]) down-regulates [this protein] by phosphorylation at Tyr522 (YTATESQyQQQP).
  Evidence (PMID 10934191; Homo sapiens): We demonstrate that autophosphorylation of the recombinant src family kinase [this protein] leads to a 20-fold increase in its specific enzymatic activity.

Regulated entity: HCK
Identifier: P08631
Protein name: Tyrosine-protein kinase HCK